A compound

Properties:
* Formula: C20H26O4
* Exact mass: 330.1831
* Mol weight: 330.42

Reactions:
* S-Adenosyl-L-methionine + Gibberellin A9 <=> S-Adenosyl-L-homocysteine + this compound (R10449, EC 2.1.1.275)

Classification:
* Lipids > PR  Prenol lipids > PR01 Isoprenoids > PR0104 C20 isoprenoids (diterpenes) > PR010417 Gibberellins

This compound is Methyl gibberellin A9.
KEGG compound C20632

Cross-references:
* PubChem: 172232356
